A biosynthetic gene cluster
Organism: Omphalotus olearius VT 653.13 (NCBI taxon 1128401)
Biosynthetic class: terpene
Locus: AHIW01001288.1, positions 28175-30073. Evidence linking the locus to the compound: Heterologous expression; Enzymatic assays; Gene expression correlated with compound production
Annotation: completeness unknown, quality questionable, entry retired (Missing gene annotations).

References: PMID 22726691, doi:10.1016/j.chembiol.2012.05.012

This cluster makes δ-6 protoilludene (MIBiG BGC0002280).

Compounds
- δ-6 protoilludene: SMILES CC1=C2CC[C@@]2([C@H]3CC(C[C@H]3C1)(C)C)C; database ids npatlas:NPA003496